A KEGG ortholog group

[Pathways]
  MAPK signaling pathway (map04010)
  Axon regeneration (map04361)

[Functional classification]
  KEGG Orthology (KO) > Brite Hierarchies > Protein families: metabolism > Protein kinases
  Enzymes > 2. Transferases > 2.7  Transferring phosphorus-containing groups > 2.7.11  Protein-serine/threonine kinases > 2.7.11.25  mitogen-activated protein kinase kinase kinase
  Protein kinases > Serine/threonine kinases: TKL group > MLK family

The ortholog described above: mitogen-activated protein kinase kinase kinase 13
KEGG ortholog K04422
Symbol: MAP3K13, LZK
EC: 2.7.11.25

[Genes in model organisms]
  Homo sapiens (human): MAP3K13
  Mus musculus (house mouse): Map3k13
  Drosophila melanogaster (fruit fly): wnd
  Caenorhabditis elegans (nematode): dlk-1
  Rattus norvegicus (rat): Map3k13
  Danio rerio (zebrafish): map3k13

[Cross-references]
  GO: 0004709

[References]
  Craig EA et al. MAP3Ks as central regulators of cell fate during development. Dev Dyn 237:3102-14 (2008) doi:10.1002/dvdy.21750
  Sakuma H et al. Molecular cloning and functional expression of a cDNA encoding a new member of mixed lineage protein kinase from human brain. J Biol Chem 272:28622-9 (1997) PMID:9353328
